MNXR194194: reaction in the MetaNetX namespace

Reaction: 3,6,8,9-tetrahydroxy-1-oxo-3-(2-oxopropyl)-1,2,3,4-tetrahydroanthracene-2-carboxyl-[ACP] + O2 + NADPH = 2,3,6,8,9-pentahydroxy-1-oxo-3-(2-oxopropyl)-1,2,3,4-tetrahydroanthracene-2-carboxyl-[ACP] + NADP(+) + H2O
Not balanced or not checked.
Compounds:
- 3,6,8,9-tetrahydroxy-1-oxo-3-(2-oxopropyl)-1,2,3,4-tetrahydroanthracene-2-carboxyl-[ACP] (MNXM1134996; rheaG:16516)
- O2 (MNXM735438; chebi:15379), O2, charge 0, SMILES O=O
- NADPH (MNXM738702; chebi:57783), C21H26N7O17P3, charge -4, SMILES NC(=O)C1=CN([C@@H]2O[C@H](COP(=O)([O-])OP(=O)([O-])OC[C@H]3O[C@@H](N4C=NC5=C4N=CN=C5N)[C@H](OP(=O)([O-])[O-])[C@@H]3O)[C@@H](O)[C@H]2O)C=CC1
- 2,3,6,8,9-pentahydroxy-1-oxo-3-(2-oxopropyl)-1,2,3,4-tetrahydroanthracene-2-carboxyl-[ACP] (MNXM1134997; rheaG:16517)
- NADP(+) (MNXM5; chebi:58349), C21H25N7O17P3, charge -3, SMILES NC(=O)C1=CC=C[N+]([C@@H]2O[C@H](COP(=O)([O-])OP(=O)([O-])OC[C@H]3O[C@@H](N4C=NC5=C4N=CN=C5N)[C@H](OP(=O)([O-])[O-])[C@@H]3O)[C@@H](O)[C@H]2O)=C1
- H2O (WATER; mnx:WATER), H2O, charge 0, SMILES [H]O[H]

The same reaction in each source database:
- Rhea 64076: 3,6,8,9-tetrahydroxy-1-oxo-3-(2-oxopropyl)-1,2,3,4-tetrahydroanthracene-2-carboxyl-[ACP] + NADPH + O2 + H(+) = 2,3,6,8,9-pentahydroxy-1-oxo-3-(2-oxopropyl)-1,2,3,4-tetrahydroanthracene-2-carboxyl-[ACP] + NADP(+) + H2O
